ginsenosides biosynthesis

Source: MetaCyc pathway diagram

Processes:
1. H2O + (3S)-2,3-epoxy-2,3-dihydrosqualene => dammarenediol II
   catalysed by: dammarenediol-II synthase
2. dammarenediol II + NADPH + H+ + O2 => H2O + protopanaxadiol + NADP+
   catalysed by: dammarenediol 12-hydroxylase
3. protopanaxadiol => ginsenoside Rd
4. UDP-α-D-glucose + ginsenoside Rd => UDP + H+ + ginsenoside Rb1
   catalysed by: UDPG:ginsenoside Rd glucosyltransferase (needs or is activated by Cu2+, Mg2+, Ca2+, Mn2+) (inhibited by Hg2+, Co2+, Fe2+, Zn2+)
5. protopanaxadiol + O2 + H+ + NADPH => NADP+ + protopanaxatriol + H2O
   catalysed by: protopanaxadiol 6-hydroxylase
6. protopanaxatriol => ginsenoside Rg1
7. (3S)-2,3-epoxy-2,3-dihydrosqualene => β-amyrin
   catalysed by: RsM2; β-amyrin synthase; α-amyrin synthase / β-amyrin synthase; bAS1; friedelin synthase; glutinol synthase; triterpene synthase; RsM1; lupeol/lupan-3β,20-diol synthase; taraxerol synthase; α/β-amyrin synthase; δ-amyrin synthase
8. 3 NADPH + β-amyrin + 3 O2 + 2 H+ => 3 NADP+ + 4 H2O + oleanolate
   catalysed by: β-amyrin 28-monooxygenase; β-amyrin 28-oxidase [multifunctional]
9. oleanolate => ginsenoside Ro

Identifier: PWY-5672
